Curated chemical-gene interactions, Comparative Toxicogenomics Database
Organism: Mus musculus

Interactions in context:
- PPP3R1 gene mutant form results in decreased metabolism of the compound (PMID 19700627)

Effects on cell and tissue processes:
- [1-Naphthylisothiocyanate results in increased carnitine metabolic process] which results in increased abundance of the compound, in Serum (PMID 29737914)
- AHR protein affects the reaction [[1-Naphthylisothiocyanate results in increased carnitine metabolic process] which results in increased abundance of the compound], in Serum (PMID 29737914)
- [Benzene affects carnitine metabolic process] which results in decreased abundance of the compound, in Serum (PMID 38866309)
- [Cisplatin affects carnitine metabolic process] which affects the abundance of the compound, in Serum (PMID 35447140)
- [Doxorubicin affects carnitine metabolic process] which affects the abundance of the compound, in Serum (PMID 36587877)
- IGF2BP1 protein inhibits the reaction [[Benzene affects carnitine metabolic process] which results in decreased abundance of the compound], in Serum (PMID 38866309)
- the compound affects the reaction [[Cisplatin affects carnitine metabolic process] which affects the abundance of the compound], in Serum (PMID 35447140)
- [sodium p-perfluorous nonenoxybenzene sulfonate affects carnitine metabolic process] which results in decreased abundance of the compound, in Serum (PMID 35377151)

Compound: Palmitoylcarnitine (MeSH D010172)
